Possible Homo sapiens genes, matched automatically to the figure's text: MMP3, HMGB1, IL1R1, AGER, FAS, MAPT, APP, ADRA2A, BACE1

Caption: Canonical pathways of the METH, HMGB1, and APP integrated network. The core analysis of the integrated pathway revealed the canonical pathways associated with the network in order of decreasing −log(p-value), of which neuroinflammation signaling pathway was the top and selected for further investigation.
Paper: Meta-Analysis of Methamphetamine Modulation on Amyloid Precursor Protein through HMGB1 in Alzheimer’s Disease. Sedra Alabed, et al. Int J Mol Sci. 2021 May;22(9):4781. PMC8124433, F10
Pathway figure: Meta-Analysis of Methamphetamine Modulation on Amyloid Precursor Protein through HMGB1 in Alzheimer’s Disease
